O,O-diethyl O-3,5,6-trichloro-2-pyridyl phosphate
Sus scrofa, Comparative Toxicogenomics Database, MeSH C009618

Effects on cell and tissue processes:
- O,O-diethyl O-3,5,6-trichloro-2-pyridyl phosphate affects tubulin complex assembly (PMID 30006344)
